Relations of Homo sapiens H1-10 in Comparative Toxicogenomics Database, through Pathway Commons
Gene-to-gene relations here were derived automatically, often by joining two papers through a shared chemical. They need not mean that one gene acts on the other.

H1-10 has its expression controlled by FGF2 [PMID 37664457]; NAT10 [PMID 35877022].
H1-10 is affected by Bisphenol B [PMID 34186270]; Delta(9)-tetrahydrocannabinol [PMID 29691375]; FR900359 [PMID 37730182]; Lactic Acid [PMID 30851411]; Resveratrol [PMID 23557933]; Silver [PMID 26014281]; acrylamide [PMID 32763439]; all-trans-retinoic acid [PMID 16054129]; aristolochic acid A [PMID 33212167]; atrazine [PMID 22378314]; belinostat [PMID 19606018]; benzo[a]pyrene diol epoxide I [PMID 20018196]; bisphenol A [PMID 16029874, 37567409, 37664457]; butan-1-ol [PMID 29432896]; cadmium atom [PMID 23369406]; cadmium dichloride [PMID 24527689]; cannabidiol [PMID 27932991]; carbamazepine [PMID 25979313]; cisplatin [PMID 27392435, 27594783]; cobalt dichloride [PMID 19376846]; copper(II) oxide [PMID 22077320]; copper(II) sulfate [PMID 19549813]; curcumin [PMID 17198877]; cyclosporin A [PMID 20106945]; deoxynivalenol [PMID 31863870].
H1-10 is affected by doxorubicin [PMID 29803840]; formaldehyde [PMID 23649840]; glycidyl methacrylate [PMID 36641056]; ivermectin [PMID 32959892]; methyl methanesulfonate [PMID 23649840]; nickel sulfate [PMID 18651567]; paracetamol [PMID 21420995, 29067470]; perfluorooctanoic acid [PMID 26879310]; potassium dichromate [PMID 23718831]; quercetin [PMID 15309432]; ribonucleotide; sunitinib [PMID 31533062]; tert-butyl hydroperoxide [PMID 15336504]; thimerosal [PMID 27188386]; trichostatin A [PMID 28542535]; urethane [PMID 28818685]; valproic acid [PMID 15901671, 23179753, 25064622, 25979313, 29154799].